hypothetical protein (PA3352)

Organism: Pseudomonas aeruginosa PAO1
Location: Cytoplasmic
General function: bacterial-type flagellum assembly